Curated chemical-gene interactions, Comparative Toxicogenomics Database
Organism: Homo sapiens

Effects on cell and tissue processes:
- the compound results in increased cell death, in Hepatic Stellate Cells, Cell Line, Transformed (PMID 26201061)
- the compound results in decreased cell population proliferation, in Hepatic Stellate Cells, Cell Line, Transformed (PMID 26201061)
- the compound results in increased negative regulation of mitotic cell cycle, in Hepatic Stellate Cells, Cell Line, Transformed (PMID 26201061)
- the compound results in increased release of cytochrome c from mitochondria, in Hepatic Stellate Cells, Cell Line, Transformed (PMID 26201061)

Compound: flavokawain A (MeSH C500809)
